Pathway figure: Endocytosis at the Crossroad of Polarity and Signaling Regulation: Learning from Drosophila melanogaster and Beyond
Paper: Endocytosis at the Crossroad of Polarity and Signaling Regulation: Learning from Drosophila melanogaster and Beyond. Fani Papagiannouli. Int J Mol Sci. 2022 May;23(9):4684. PMC9101507, F4
Candidate Homo sapiens genes, from OCR of the figure and alias matching: RAB35, EGFR, EGF

Caption: Pathways of signaling, trafficking and autophagy in squamous cyst cells (SCCs) of the Drosophila testis. (A) PAR components suppress JNK signaling in SCCs. In normal (wild type) SCCs, the PAR complex reduces JNK pathway activation (left SCC shown in green). In PAR loss of function (l.o.f.) SCCs (right SCC shown in red), de-repression of JNK signaling leads to spermatocyte death. JNK may act (1) by cooperating with Rab35 to deliver the death signal to the germline or (2) independently (but in parallel to Rab35) to induce spermatocyte phagocytosis by the SCCs. (diagram adapted with modifications from Ref. []). (B) EGFR stimulates autophagy to control lipid levels and CySC maintenance. In CySCs, binding of the EGF ligand Spitz to the EGFR activates the MAPK signaling cascade and stimulates autophagy. Autophagy prevents the accumulation of lipids, which would otherwise compromise GSC homeostasis and survival. Lipophagy and mitochondrial quality control (through fatty acid oxidation) further reduce lipid accumulation. In early-stage SCCs, TOR via the ILR-PI3K-TOR pathway, suppresses autophagy temporarily and allows SCC differentiation to proceed (diagram adapted with modifications from Refs. [,]). To simplify the diagrams, two different cyst cells are depicted in (A,B) as part of the same cyst cell-germline cyst.
